rab7a.L required for mesoderm patterning and left-right asymmetry in Xenopus
GO-CAM causal activity model. Organism: Xenopus laevis.
Gene products: rab7a.L

Activities in causal order:
1. activity of rab7a.L [mutant phenotype: PMID 36105355]
   is causally upstream of or within step 2 (mesoderm formation) [mutant phenotype: PMID 36105355]
2. mesoderm formation
   part of: gastrulation [PMID 36105355]; left/right axis specification [PMID 36105355]